DIS3: pathway-derived functional interactions
Reactome functional interaction network. Organism: Homo sapiens.

- DIS3 acts on [activation] LAS1L, NOL9, PELP1, SENP3, TEX10, WDR18.
- DIS3 inhibits (-) and is acted on by [activation, inhibition] ATF4.
- DIS3 is functionally linked, without direction, to [same complex, same reaction, shared input] MTREX.
- DIS3 is functionally linked, without direction, to [same complex, same reaction] C1D, EXOSC10, MPHOSPH6.
- DIS3 is functionally linked, without direction, to [same complex, shared input] DCP1A, DCP2, KHSRP, NCBP1, NCBP2, PABPN1, PAPOLG, PARN, RBM26, RBM27, RBM7, SRRT, TNPO1, XRN1, YTHDC1, YTHDC2, ZC3H18, ZC3H3, ZC3H4, ZCCHC8, ZFC3H1, ZFP36, ZFP36L1.
- DIS3 is functionally linked, without direction, to [same complex] EXOSC1, EXOSC2, EXOSC3, EXOSC4, EXOSC5, EXOSC6, EXOSC7, EXOSC8, EXOSC9, HBS1L, SKIC2, SKIC3, SKIC8, TENT4A, TENT4B, ZCCHC7.
- DIS3 is functionally linked, without direction, to [same reaction] ERI1, ISG20L2.